A human network variation map (an asterisk marks a variant)

[Members]
  EGF-EGFR-RAS-ERK signaling pathway (N00001): EGF -> EGFR -> GRB2 -> SOS -> RAS -> RAF -> MEK -> ERK -> CCND1
  Amplified EGFR to RAS-ERK signaling pathway (N00006): EGFR* -> GRB2 -> SOS -> RAS -> RAF -> MEK -> ERK
  EGFR-overexpression to RAS-ERK signaling pathway (N00041): EGFR* -> GRB2 -> SOS -> RAS -> RAF -> MEK -> ERK
  EGF-ERBB2-RAS-ERK signaling pathway (N00021): EGF -> (ERBB2+EGFR) -> GRB2 -> SOS -> RAS -> RAF -> MEK -> ERK
  ERBB2-overexpression to RAS-ERK signaling pathway (N00022): EGF -> (ERBB2*+EGFR) -> GRB2 -> SOS -> RAS -> RAF -> MEK -> ERK
  FGF-FGFR-RAS-ERK signaling pathway (N00019): FGF -> FGFR -> GRB2 -> SOS -> RAS -> RAF -> MEK -> ERK
  Mutation-activated FGFR3 to RAS-ERK signaling pathway (N00011): FGFR3* -> GRB2 -> SOS -> RAS -> RAF -> MEK -> ERK -> MSK1 -> MYC
  HRAS-overexpression to ERK signaling pathway (N00077): HRAS* -> RAF -> MEK -> ERK -> MSK1 -> MYC
  Mutation-activated HRAS to ERK signaling pathway (N00078): HRAS* -> RAF -> MEK -> ERK -> MSK1 -> MYC
  MDM2-p21-Cell cycle G1/S (N00066): CDKN2A -| MDM2 -| TP53 => CDKN1A -| (CCND+CDK4/6) -> RB1 // E2F
  Deleted p14(ARF) to p21-cell cycle G1/S (N00067): CDKN2A* // MDM2 -| TP53 => CDKN1A -| (CCND+CDK4/6) -> RB1 // E2F
  p16-Cell cycle G1/S (N00069): CDKN2A -| (CCND+CDK4/6) -> RB1 // E2F
  Deleted p16(INK4a) to p16-cell cycle G1/S (N00071): CDKN2A* // (CCND+CDK4/6) -> RB1 // E2F
  Loss of RB1 to cell cycle G1/S (N00074): RB1* // E2F
  Mutation-inactivated RB1 to cell cycle G1/S (N00075): RB1* // E2F
  Mutation-inactivated TP53 to transcription (N00115): TP53* // (CDKN1A,GADD45,BAX,BAK1,DDB2,POLK)

This map is Bladder cancer.
KEGG network variation map nt06265, Homo sapiens
Category: Disease view; Cancer

[Diseases]
  Bladder cancer (H00022)

[Cross-references]
  PATH: hsa05219
